MNXR197613: reaction in the MetaNetX namespace

Reaction: 3,5,7,9,11,13,15,17,19-nonaoxoicosanoate (MNXM1372636) + 4 H(+) (MNXM1) + O2 (MNXM735438) + 3 NADPH (MNXM738702) = CO2 (MNXM13) + UWM6 (MNXM5330) + 3 NADP(+) (MNXM5) + 5 H2O (WATER)
Mass and charge balanced.
Compounds:
- 3,5,7,9,11,13,15,17,19-nonaoxoicosanoate (MNXM1372636; metacycM:CPD-12955), C20H21O11, charge -1, SMILES CC(=O)CC(=O)CC(=O)CC(=O)CC(=O)CC(=O)CC(=O)CC(=O)CC(=O)CC(=O)[O-]
- H(+) (MNXM1; mnx:PROTON), H, charge 1, SMILES [H+]
- O2 (MNXM735438; chebi:15379), O2, charge 0, SMILES O=O
- NADPH (MNXM738702; chebi:57783), C21H26N7O17P3, charge -4, SMILES NC(=O)C1=CN([C@@H]2O[C@H](COP(=O)([O-])OP(=O)([O-])OC[C@H]3O[C@@H](N4C=NC5=C4N=CN=C5N)[C@H](OP(=O)([O-])[O-])[C@@H]3O)[C@@H](O)[C@H]2O)C=CC1
- CO2 (MNXM13; chebi:16526), CO2, charge 0, SMILES O=C=O
- UWM6 (MNXM5330; metacycM:CPD-12949), C19H18O6, charge 0, SMILES C[C@]1(O)CC(=O)[C@@H]2C3=CC4=CC=CC(O)=C4C(O)=C3C(=O)C[C@]2(O)C1
- NADP(+) (MNXM5; chebi:58349), C21H25N7O17P3, charge -3, SMILES NC(=O)C1=CC=C[N+]([C@@H]2O[C@H](COP(=O)([O-])OP(=O)([O-])OC[C@H]3O[C@@H](N4C=NC5=C4N=CN=C5N)[C@H](OP(=O)([O-])[O-])[C@@H]3O)[C@@H](O)[C@H]2O)=C1
- H2O (WATER; mnx:WATER), H2O, charge 0, SMILES [H]O[H]
EC numbers: 2.3.1

The same reaction in each source database:
- MetaCyc RXN-11977: 3,5,7,9,11,13,15,17,19-nonaoxoicosanoate + 4 H+ + 3 NADPH + dioxygen => UWM6 + CO2 + 5 H2O + 3 NADP+
